dicranin biosynthesis

Source: MetaCyc pathway diagram

Identifier: PWY-6603

Processes:
1. 2 a ferrocytochrome b5 + 2 H+ + O2 + a [glycerolipid]-linoleate => 2 H2O + 2 a ferricytochrome b5 + a [glycerolipid]-γ-linolenate
   catalysed by: acyl-lipid 6-desaturase; acyl-lipid 6-desaturase (endoplasmic reticulum) [endoplasmic reticulum membrane]; acyl-lipid 6-desaturase/acetylenase
2. 2 a ferrocytochrome b5 + O2 + a [glycerolipid]-γ-linolenate + 2 H+ => 2 H2O + 2 a ferricytochrome b5 + a [glycerolipid]-((9Z,12Z)-octadecadien-6-ynoate
   catalysed by: acyl-lipid 6-desaturase/acetylenase
3. 2 H+ + a [glycerolipid]-α-linolenate + O2 + 2 a ferrocytochrome b5 => 2 H2O + a [glycerolipid]-stearidonate + 2 a ferricytochrome b5
   catalysed by: acyl-lipid 6-desaturase; acyl-lipid 6-desaturase/acetylenase
4. a [glycerolipid]-stearidonate + 2 H+ + O2 + 2 a ferrocytochrome b5 => a [glycerolipid]-dicranin + 2 a ferricytochrome b5 + 2 H2O
   catalysed by: acyl-lipid 6-desaturase/acetylenase
